Beta-alanine biosynthesis III

Organism: Oryza sativa
Source: Plant Reactome R-OSA-1119297; GO: beta-alanine biosynthetic process (GO:0019483)

Beta-alanine biosynthesis from Uracil
Developed by Gramene.org
References, PMID: 16845529, 17064924

Parent pathway: Amino acid biosynthesis

Steps, following the curated links (steps without a link are placed after those that make their inputs):

Step 1: Conversion of uracil to dihydrouracil
NADPH + Ura => 5,6-Dihydrouracil + NADP+
Compartment: plastid stroma
Catalysed by: dihydropyrimidine dehydrogenase (LOC4330657), dihydropyrimidine dehydrogenase (NADP+) activity (EC 1.3.1.2)
Uracil is converted into dihydrouracil by the enzymatic activity of an unknown gene product.
Where:
  Ura = uracil

Step 2: Translocation of dihydrouracil from plastid to cytosol
5,6-Dihydrouracil [plastid stroma] => 5,6-Dihydrouracil [cytosol]
Next: step 3

Step 3: Conversion of dihydrouracil to ureidopropionate
H2O + 5,6-Dihydrouracil => UPROP
Compartment: cytosol
Catalysed by: dihydropyrimidinase (Os01g0807900), dihydropyrimidinase activity (EC 3.5.2.2)
Dihydrouracil is converted into 3-ureidopropionate by the enzymatic ativity of dihydropyrimidase.
Where:
  UPROP = N-carbamoyl-beta-alaninate
Next: step 4

Step 4: Formation of Beta-alanine from ureidopropionate
H2O + UPROP => NH3 + CO2 + b-Ala
Compartment: cytosol
Catalysed by: Beta-ureidopropionase (Os07g0485100), beta-ureidopropionase activity (EC 3.5.1.6)
3-ureidopropionate is converted into Beta-alanine by the enzymatic activity of beta-ureidopropionase.
Where:
  b-Ala = beta-alanine zwitterion
Leads on, in another pathway, to: Beta-alanine betaine biosynthesis

Participating genes (3): LOC4330657, Os01g0807900, Os07g0485100